Curated chemical-gene interactions, Comparative Toxicogenomics Database
Organism: Sus scrofa

Interactions in context:
- CYP17A1 protein affects the chemical synthesis of the compound (PMID 12631293)

Compound: androsta-5,16-dien-3 beta-ol (MeSH C000152)
